# icmt, isoprenylcysteine carboxyl methyltransferase (Danio rerio)

Lipid-related gene in the LIPID MAPS Proteome Database (LMP011942). Gene ID 550281. UniProt Q568J7.

Synonyms: im:6895697; zgc:110258
GO function: protein C-terminal S-isoprenylcysteine carboxyl O-methyltransferase activity (IEA)
GO component: endoplasmic reticulum (IEA); integral component of membrane (IEA)
Domains: Isoprenylcysteine carboxyl methyltransferase; Protein-S-isoprenylcysteine O-methyltransferase